Pentose phosphate pathway in Pseudomonas fluorescens (strain SBW25)

Class: Carbohydrate degradation

Sub-pathway: D-ribose 5-phosphate from D-ribulose 5-phosphate (non-oxidative stage)
Step 1 of 1: Ribose-5-phosphate isomerase A, gene rpiA (PFLU_5824), UniProt C3K3R7, EC 5.3.1.6
  aldehydo-D-ribose 5-phosphate = D-ribulose 5-phosphate [RHEA:14657]
  Evidence for the pathway: by sequence model
